nppb (ZFIN:ZDB-GENE-130530-642)
Organism: Danio rerio
Type: Gene Ontology causal activity model

Annotated activities:
- nppb acts causally upstream of or within cardiac jelly development [genetic interaction: PMID 29752386]
- nppb acts causally upstream of or within cardiac muscle cell proliferation [mutant phenotype: PMID 24353062]
- nppb acts causally upstream of or within atrioventricular canal development [genetic interaction: PMID 29752386]